One subsystem of iECED1_1282, a genome-scale metabolic model of Escherichia coli ED1a: 19 reactions and 19 genes.

reaction | equation | compartment | EC | gene rule | PMID
Aspartate kinase | L-Aspartate + ATP <=> 4-Phospho-L-aspartate + ADP | cytosol | 2.7.2.4 | thrA or metL or lysC | -
Aspartate-semialdehyde dehydrogenase | L-Aspartate 4-semialdehyde + NADP+ + Phosphate <=> 4-Phospho-L-aspartate + H+ + NADPH | cytosol | 1.2.1.11 | asd | -
L-allo-threonine dehydrogenase | L-Allo-threonine + NADP+ <=> L-2-Amino-3-oxobutanoate + H+ + NADPH | cytosol | 1.1.1.381 | ydfG | -
L-2-amino-3-oxobutanoate decarboxylation (spontaneous) | L-2-Amino-3-oxobutanoate + H+ => Aminoacetone + CO2 | cytosol | 1.1.1.381 | none (spontaneous) | -
Aminopropanol dehydrogenase reversible | Aminoacetone + H+ + NADH <=> 1-Aminopropan-2-ol + NAD+ | cytosol | 2.3.1.37, 1.1.1.75 | gldA | -
Homoserine dehydrogenase (NADPH) | L-Homoserine + NADP+ <=> L-Aspartate 4-semialdehyde + H+ + NADPH | cytosol | 1.1.1.3 | metL or thrA | -
Dihydrodipicolinate synthase | L-Aspartate 4-semialdehyde + Pyruvate => 2,3-Dihydrodipicolinate + 2 H2O + H+ | cytosol | - | dapA | -
Dihydrodipicolinate reductase (NADPH) | 2,3-Dihydrodipicolinate + H+ + NADPH => NADP+ + 2,3,4,5-Tetrahydrodipicolinate | cytosol | 1.3.1.26 | dapB | -
Tetrahydrodipicolinate succinylase | H2O + Succinyl-CoA + 2,3,4,5-Tetrahydrodipicolinate => CoA + N-Succinyl-2-L-amino-6-oxoheptanedioate | cytosol | 2.3.1.117 | dapD | -
Succinyldiaminopimelate transaminase | 2-Oxoglutarate + N-Succinyl-LL-2,6-diaminoheptanedioate <=> L-Glutamate + N-Succinyl-2-L-amino-6-oxoheptanedioate | cytosol | 2.6.1.17 | argD | -
Homoserine kinase | ATP + L-Homoserine => ADP + H+ + O-Phospho-L-homoserine | cytosol | 2.7.1.39 | thrB | -
Threonine synthase | H2O + O-Phospho-L-homoserine => Phosphate + L-Threonine | cytosol | 4.2.3.1 | thrC | -
Threonine aldolase | L-Threonine => Acetaldehyde + Glycine | cytosol | 4.1.2.5, 4.1.2.48 | glyA or ltaE | -
Phospho-L-threonine phosphatase (periplasmic) | H2O + L-Threonine O-3-phosphate => Phosphate + L-Threonine | periplasm | 3.1.3 | aphA | -
Succinyl-diaminopimelate desuccinylase | H2O + N-Succinyl-LL-2,6-diaminoheptanedioate => LL-2,6-Diaminoheptanedioate + Succinate | cytosol | 3.5.1.18 | dapE | -
Diaminopimelate epimerase | LL-2,6-Diaminoheptanedioate <=> Meso-2,6-Diaminoheptanedioate | cytosol | 5.1.1.7 | dapF | -
Diaminopimelate decarboxylase | Meso-2,6-Diaminoheptanedioate + H+ => CO2 + L-Lysine | cytosol | 4.1.1.20 | lysA | -
Lysine decarboxylase | H+ + L-Lysine => 1,5-Diaminopentane + CO2 | cytosol | 4.1.1.18 | ldcC | -
L-allo-Threonine Aldolase | L-Allo-threonine => Acetaldehyde + Glycine | cytosol | - | glyA or ltaE | -

Subsystem: Threonine and Lysine Metabolism